Working model of RV–cohesin interaction
STAG2 deficiency induces interferon responses via cGAS-STING pathway and restricts virus infection. Siyuan Ding, et al. Nat Commun. 2018;9:1485. PMC5902600, F5

Working model of RV–cohesin interaction. Host genomic DNA damage induced by cohesin deficiency led to an increase in the levels of cytoplasmic DNA, which feeds into the cGAS-STING DNA-sensing pathway to activate IFN and ISG expression. These processes enable the host cells to enter an antiviral status and render them resistant to rotavirus infection. Future studies will focus on whether rotavirus has evolved strategies to dampen the host DNA damage response and subsequent IFN production. Cohesin is multimeric nuclear protein complex that includes STAG2 and is associated with vital roles during cell division. Here, in a genome-wide CRISPR-Cas9 screen, the authors identify a novel role of STAG2 as a crucial component of the innate immune response to rotavirus

Automatic matches of the figure's words to Homo sapiens gene names (unchecked): RAD21, CGAS, SMC3, IFNA1, IRF3
